PdxQ3 regulon
Streptomyces avermitilis MA-4680, RegPrecise 3

Biological process: Pyridoxine/pyridoxal homeostasis
Regulator family: GntR/MocR
Regulator locus tag: SAV_4411, SAV_4412
Regulog: PdxQ3 - Streptomycetaceae
Regulator type: Transcription factor
Size: 1 genes in 1 operons
Method: comparative genomics reconstruction; positions are relative to the first gene's start codon

Regulated operons:
Operon COG0596
  Site: ATTGCACC-(1)-AGGGCAAA-(6)-ATTGCACC at -61 (score 12)
  COG0596 (SAV_4410): Predicted hydrolases or acyltransferases (alpha/beta hydrolase superfamily)
